Organism: Paraburkholderia phytofirmans (strain DSM 17436 / LMG 22146 / PsJN) (Burkholderia phytofirmans)

Sub-pathway: N-acetyl-alpha-D-glucosamine 1-phosphate from alpha-D-glucosamine 6-phosphate (route II)
Step 2 of 2: Bifunctional protein GlmU, gene glmU (Bphyt_3729), UniProt B2T6U5, EC 2.7.7.23, 2.3.1.157
  alpha-D-glucosamine 1-phosphate + acetyl-CoA = N-acetyl-alpha-D-glucosamine 1-phosphate + CoA + H(+) [RHEA:13725]
  N-acetyl-alpha-D-glucosamine 1-phosphate + UTP + H(+) = UDP-N-acetyl-alpha-D-glucosamine + diphosphate [RHEA:13509]
  Cofactors: Mg(2+)
  Location: Cytoplasm
  Evidence for the pathway: by sequence model

Sub-pathway: UDP-N-acetyl-alpha-D-glucosamine from N-acetyl-alpha-D-glucosamine 1-phosphate
Step 1 of 1: Bifunctional protein GlmU, gene glmU (Bphyt_3729), UniProt B2T6U5, EC 2.7.7.23, 2.3.1.157
  alpha-D-glucosamine 1-phosphate + acetyl-CoA = N-acetyl-alpha-D-glucosamine 1-phosphate + CoA + H(+) [RHEA:13725]
  N-acetyl-alpha-D-glucosamine 1-phosphate + UTP + H(+) = UDP-N-acetyl-alpha-D-glucosamine + diphosphate [RHEA:13509]
  Cofactors: Mg(2+)
  Location: Cytoplasm
  Function: Catalyzes the last two sequential reactions in the de novo biosynthetic pathway for UDP-N-acetylglucosamine (UDP-GlcNAc). The C-terminal domain catalyzes the transfer of acetyl group from acetyl coenzyme A to glucosamine-1-phosphate (GlcN-1-P) to produce N-acetylglucosamine-1-phosphate (GlcNAc-1-P), which is converted into UDP-GlcNAc by the transfer of uridine 5-monophosphate (from uridine 5-triphosphate), a reaction catalyzed by the N-terminal domain.
  Evidence for the pathway: by sequence model

Pathway: UDP-N-acetyl-alpha-D-glucosamine biosynthesis (nucleotide-sugar biosynthesis) in Paraburkholderia phytofirmans (strain DSM 17436 / LMG 22146 / PsJN) (Burkholderia phytofirmans).
